Pathway figure: Identification of Putative Candidate Genes from Galphimia spp. Encoding Enzymes of the Galphimines Triterpenoids Synthesis Pathway with Anxiolytic and Sedative Effects
Paper: Identification of Putative Candidate Genes from Galphimia spp. Encoding Enzymes of the Galphimines Triterpenoids Synthesis Pathway with Anxiolytic and Sedative Effects. Dianella Iglesias, et al. Plants (Basel). 2022 Jul;11(14):1879. PMC9318123, F9

Caption: Proposed galphimines synthesis pathway mediated by cytochrome P450 in Galphimia spp. plants. Solid arrows indicate pathway reactions identified in previous work [,]. Dotted arrows indicate reactions proposed in this study.
